Pathway figure: NUAK1 and NUAK2 Fine-Tune TGFB Signaling
Paper: NUAK1 and NUAK2 Fine-Tune TGF-β Signaling. Reinofke A. J. van de Vis, et al. Cancers (Basel). 2021 Jul;13(13):3377. PMC8268639, F1
Automatic matches of the figure's words to Homo sapiens gene names (unchecked): SMAD2, SMAD3, SMAD4, NUAK1, NUAK2

Caption: TGF-β-mediated induction of the NUAK kinases and their opposing effects on TGF-β signaling output. (A) TGF-β ligand binding to its respective receptor leads to the activation of SMAD2/SMAD3, as well as subsequent SMAD2/SMAD3/SMAD4 complex formation and nuclear translocation, and ultimately results in the transcriptional induction of NUAK1 and NUAK2. (B) Upon their induction, the opposing effects of the NUAK kinases on the TGF-β pathway are depicted, with NUAK1 inhibiting and NUAK2 enforcing various established TGF-β signal outputs.
